MNXR166596: reaction in the MetaNetX namespace

Reaction: alpha-maltopentaose (MNXM1104039) + beta-D-glucose (MNXM1364060) = alpha-maltotetraose (MNXM1104617) + beta-maltose (MNXM1106001)
Mass and charge balanced.

The same reaction in each source database:
- Rhea 29619: alpha-maltotetraose + beta-maltose = alpha-maltopentaose + beta-D-glucose
